Regulon: Fur regulon
Species: Nostoc sp. PCC 7120
Database: RegPrecise 3
Biological process: Iron homeostasis
Effector: Iron ion, (Fe2+)
Regulator family: FUR
Regulator locus tag: all1691
Regulog: Fur - Cyanobacteria
Regulator type: Transcription factor
Regulation mode: repressor
Size: 49 genes in 30 operons
Method: comparative genomics reconstruction; positions are relative to the first gene's start codon

Regulated operons:
Operon fur
  Site: TTTAATAAATATTCTCAAT at -94 (score 5.2)
  fur (all1691): Ferric uptake regulator, Fur family
Operon fhuE-fecB
  Site: ATTGAGAATTTTTATCTAT at -32 (score 5.5)
  fhuE (all4924): Outer membrane ferrichrome-iron receptor
  fecB (all4923): Fe(3+) dicitrate ABC transport system, substrate-binding protein
Operon pchR
  Site: ATTGAGAAATAATATTATT at -39 (score 5.1)
  pchR (alr2184): Predicted siderophore synthesis regulator, AraC family
Operon fhuA-fecB-fecB
  Site: ATTTATTTAATTATTTAGT at -272 (score 2.9)
  fhuA (alr2211): Outer membrane ferrichrome-iron receptor
  fecB (alr2212): Fe(3+) dicitrate ABC transport system, substrate-binding protein
  fecB (alr2213): Fe(3+) dicitrate ABC transport system, substrate-binding protein
Operon fhuA
  Site: ATTAATATTAAATCCTAAT at -238 (score 3.8)
  fhuA (all1101): Outer membrane ferrichrome-iron receptor
Operon cce_4396
  Site: TTTAATATAAATTGTCAAT at -47 (score 4.6)
  cce_4396 (all3903): Predicted transcription regualator, ArsR family
Operon fhuA-fecB
  Site: ATTAAGAATTATTAGCAGT at -62 (score 4.6)
  fhuA (all2158): Outer membrane ferrichrome-iron receptor
  fecB (all2157): Fe(3+) dicitrate ABC transport system, substrate-binding protein
Operon fhuE-fecB
  Site: TTTGATATTAATTACTAAT at -106 (score 4.7)
  fhuE (alr2626): Outer membrane ferrichrome-iron receptor
  fecB (alr2627): Fe(3+) dicitrate ABC transport system, substrate-binding protein
Operon fecB
  Site: TTTTATTATCATATTCAAC at 12 (score 3.5)
  fecB (all2235): Fe(3+) dicitrate ABC transport system, substrate-binding protein
Operon pchR-fhuA
  Site: TTTGAGAAAGTTTATCTAT at -40 (score 5.1)
  pchR (all2237): Predicted siderophore synthesis regulator, AraC family
  fhuA (all2236): Outer membrane ferrichrome-iron receptor
Operon fecC-fecD-fecE
  Sites: TCTTATATTAATTCTCAAT at -100 (score 4.6); AATGACTATATTTTTCAAT at -32 (score 5)
  fecC (all2586): Fe(3+) dicitrate ABC transport system, permease protein 1
  fecD (all2585): Fe(3+) dicitrate ABC transport system, permease protein 2
  fecE (all2584): Fe(3+) dicitrate ABC transport system, ATP-binding protein
Operon fhuE-fecB
  Site: GTTAATAATCTTTCGCAAT at -120 (score 4.4)
  fhuE (alr2175): Outer membrane ferrichrome-iron receptor
  fecB (alr2176): Fe(3+) dicitrate ABC transport system, substrate-binding protein
Operon exbB-exbD
  Site: TTTGATAATAATTTGCATC at -102 (score 4.7)
  exbB (all5047): Iron-siderophore complex transporter
  exbD (all5046): Iron-siderophore complex transporter
Operon fhuE-fepB-sll1203
  Site: TTTGCAAAAAATTATTAAC at -69 (score 4.3)
  fhuE (alr2185): Outer membrane ferrichrome-iron receptor
  fepB (alr2186): Fe(3+) dicitrate ABC transport system, substrate-binding protein
  sll1203 (alr2187): Conserved unknown protein
Operon SYNPCC7002_G0061-SYNPCC7002_G0062
  Site: ATTACGAATTAATATAAAT at -98 (score 4.1)
  SYNPCC7002_G0061 (alr3155): Two-component sensor histidine kinase
  SYNPCC7002_G0062 (alr3156): Two-component response regulator, LuxR family
Operon psaA-psaB
  Site: ATTTTGAATTATTGTTAAA at -177 (score 3.4)
  psaA (alr5154): Photosystem I P700 chlorophyll A apoprotein A1
  psaB (alr5155): Photosystem I P700 chlorophyll A apoprotein A2
Operon nifJ
  Site: ATTTTTAATCAGTATTAAT at -92 (score 3.8)
  nifJ (alr2803): Pyruvate-flavodoxin oxidoreductase
Operon psbA
  Site: TTTAGTAATATTAATTAAT at -105 (score 3.7)
  psbA (alr3727): photosystem II, reaction center protein
Operon psbA
  Site: ATAAATAATTAATCGCAAT at -28 (score 4.1)
  psbA (alr4592): photosystem II, reaction center protein
Operon coxB-coxA-coxC
  Site: TTTACTCAAGATTATTAAT at -134 (score 3.7)
  coxB (alr0950): Cytochrome c oxidase, subunit II
  coxA (alr0951): Cytochrome c oxidase, subunit I
  coxC (alr0952): Cytochrome c oxidase, subunit III
Operon coxB-coxA-coxC
  Site: AgTTAaAAagtTaaTaAgT at -190 (score 3)
  coxB (alr2514): Cytochrome c oxidase, subunit II
  coxA (alr2515): Cytochrome c oxidase, subunit I
  coxC (alr2516): Cytochrome c oxidase, subunit III
Operon dpsA
  Site: GTTTAGAAATTATTGCAAT at -204 (score 3.5)
  dpsA (alr3808): Nutrient stress-induced DNA-binding protein
Operon isiA
  Site: ATTAAGAATCTTTTTCAAT at -161 (score 4.8)
  isiA (all4001): Photosystem II chlorophyll-binding protein
Operon fdx-psbM
  Site: ATTCTTAATTTTTTGTAAT at -90 (score 3.5)
  fdx (asl0884): Predicted ferredoxin
  psbM (asl0883): Photosystem II reaction center M protein
Operon chlH
  Sites: GTTTTTTATTTTTTTCATC at -272 (score 2.9); AATATTAATTTTTCTTTAC at -232 (score 3)
  chlH (all4365): Protoporphyrin IX magnesium chelatase, subunit H
Operon all2367
  Site: TATTGTAATATCTTTTAAT at -181 (score 3.2)
  all2367: Predicted thioredoxin
Operon pchR
  Site: ATTGATAAATACTATCATT at -96 (score 5.6)
  pchR (alr2174): Predicted siderophore synthesis regulator, AraC family
Operon pchR
  Site: ATTGAGAAATAATATCATT at -48 (score 5.5)
  pchR (all2580): Predicted siderophore synthesis regulator, AraC family
Operon sigC
  Site: AATAAACATAATTTTTACT at -320 (score 3.5)
  sigC (all1692): RNA polymerase sigma-subunit
Operon isiB
  Site: ATTGAAATAAATATTCAAT at -235 (score 5)
  isiB (alr2405): Flavodoxin
